Clinical efficacies, underlying mechanisms and molecular targets of Chinese medicines for diabetic nephropathy treatment and management
Clinical efficacies, underlying mechanisms and molecular targets of Chinese medicines for diabetic nephropathy treatment and management. Guoyi Tang, et al. Acta Pharm Sin B. 2021 Sep;11(9):2749-2767. PMC8463270, F2

Chinese medicines may protect against diabetic nephropathy by antioxidant actions via blocking the ET-1 signaling pathway and stimulating NRF2 signaling pathway.

Candidate Mus musculus genes, from OCR of the figure and alias matching: 106821731, Nqo1, Gclc
